Curated chemical-gene interactions, Comparative Toxicogenomics Database
Organism: Mus musculus

The compound results in increased expression of protein:
- Cxcl2, Il1a (PMID 23178550)

The compound results in increased secretion of protein:
- Il2, Il6 (PMID 22245253)

Interactions in context:
- the compound inhibits the reaction [Vitamin A results in increased expression of HOXA1 mRNA] (PMID 23696197)

Effects on cell and tissue processes:
- the compound results in increased negative regulation of potassium:proton exchanging ATPase activity, in Stomach (PMID 29248831)
- the compound results in increased positive regulation of lymphocyte proliferation, in Lymph Nodes (PMID 33301901)
- the compound inhibits the reaction [Vitamin A results in increased positive regulation of retinoic acid receptor signaling pathway], in Embryo, Mammalian, Fibroblasts, Cell Line (PMID 26820057)

Compound: citral (MeSH C007076)
